Deamino Arginine Vasopressin
Canis lupus familiaris, Comparative Toxicogenomics Database, MeSH D003894

Effects on cell and tissue processes:
- Deamino Arginine Vasopressin results in increased vasodilation, in Nose, Arteries (PMID 8025181)
